Caption: Expression levels of key lncRNAs and genes involved in potato anthocyanin synthesis pathway
Paper: Transcriptome analysis reveals long noncoding RNAs involved in the tuber anthocyanin synthesis of potato (Solanum tuberosum L.). Hushuai Nie, et al. BMC Plant Biol. 2026;26(NA). PMC13181981, F10
Pathway figure: Transcriptome analysis reveals long noncoding RNAs involved in the tuber anthocyanin synthesis of potato (Solanum tuberosum L.)
